1-octadecanoyl-sn-glycero-3-phosphocholine + H2O = 1-octadecanoyl-sn-glycero-3-phosphate + choline + H(+)
Rhea reaction RHEA:38979

Left side:
- 1-octadecanoyl-sn-glycero-3-phosphocholine [1-stearoyl-sn-glycero-3-phosphocholine]: CHEBI:73858; formula C26H54NO7P, charge 0; SMILES CCCCCCCCCCCCCCCCCC(=O)OC[C@@H](O)COP(=O)([O-])OCC[N+](C)(C)C
- H2O [water]: CHEBI:15377; formula H2O, charge 0; SMILES O
Right side:
- 1-octadecanoyl-sn-glycero-3-phosphate [1-stearoyl-sn-glycero-3-phosphate(2−)]: CHEBI:74565; formula C21H41O7P, charge -2; SMILES CCCCCCCCCCCCCCCCCC(=O)OC[C@@H](O)COP(=O)([O-])[O-]
- choline: CHEBI:15354; formula C5H14NO, charge 1; SMILES C[N+](C)(C)CCO
- H(+) [hydron]: CHEBI:15378; formula H, charge 1; SMILES [H+]
Reaction SMILES (left to right): CCCCCCCCCCCCCCCCCC(=O)OC[C@@H](O)COP(=O)([O-])OCC[N+](C)(C)C.[H]O[H]>>CCCCCCCCCCCCCCCCCC(=O)OC[C@@H](O)COP(=O)([O-])[O-].C[N+](C)(C)CCO.[H+]
Status: approved, chemically balanced.
Specific form of: a 1-acyl-sn-glycero-3-phosphocholine + H2O = a 1-acyl-sn-glycero-3-phosphate + choline + H(+) (RHEA:38995)

Enzymes curated in Swiss-Prot (4 proteins, 4 organisms):
- Homo sapiens (Human): ENPP2, Autotaxin (Q13822; physiological direction left-to-right; experimental; PMID:12176993, PMID:21240271)
- Bos taurus (Bovine): ENPP2, Autotaxin (A1A4K5; physiological direction left-to-right; by similarity)
- Mus musculus (Mouse): Enpp2, Autotaxin (Q9R1E6; physiological direction left-to-right; by similarity)
- Rattus norvegicus (Rat): Enpp2, Autotaxin (Q64610; physiological direction left-to-right; by similarity)

Literature: PMID:21240271
